gamma-glutamylanilide synthase
Rhea reaction RHEA:41648

Enzyme classification: EC 6.3.1.18, gamma-glutamylanilide synthase
Equation: aniline + L-glutamate + ATP = N(5)-phenyl-L-glutamine + ADP + phosphate
Left side:
- aniline: CHEBI:17296; formula C6H7N, charge 0; SMILES Nc1ccccc1
- L-glutamate [L-glutamate(1−)]: CHEBI:29985; formula C5H8NO4, charge -1; SMILES [NH3+][C@@H](CCC(=O)[O-])C(=O)[O-]
- ATP [ATP(4−)]: CHEBI:30616; formula C10H12N5O13P3, charge -4; SMILES Nc1ncnc2c1ncn2[C@@H]1O[C@H](COP(=O)([O-])OP(=O)([O-])OP(=O)([O-])[O-])[C@@H](O)[C@H]1O
Right side:
- N(5)-phenyl-L-glutamine [N5-phenyl-L-glutamine zwitterion]: CHEBI:78375; formula C11H14N2O3, charge 0; SMILES [NH3+][C@@H](CCC(=O)Nc1ccccc1)C(=O)[O-]
- ADP [ADP(3−)]: CHEBI:456216; formula C10H12N5O10P2, charge -3; SMILES Nc1ncnc2c1ncn2[C@@H]1O[C@H](COP(=O)([O-])OP(=O)([O-])[O-])[C@@H](O)[C@H]1O
- phosphate [hydrogenphosphate]: CHEBI:43474; formula HO4P, charge -2; SMILES O=P([O-])([O-])O
Reaction SMILES (left to right): NC1=CC=CC=C1.[NH3+][C@@H](CCC(=O)[O-])C(=O)[O-].NC1=NC=NC2=C1N=CN2[C@@H]1O[C@H](COP(=O)([O-])OP(=O)([O-])OP(=O)([O-])[O-])[C@@H](O)[C@H]1O>>[NH3+][C@@H](CCC(=O)NC1=CC=CC=C1)C(=O)[O-].NC1=NC=NC2=C1N=CN2[C@@H]1O[C@H](COP(=O)([O-])OP(=O)([O-])[O-])[C@@H](O)[C@H]1O.O=P([O-])([O-])O
Status: approved, chemically balanced.
Cross-references: MetaCyc RXN-14637

Enzymes curated in Swiss-Prot (1 proteins, 1 organisms):
- Acinetobacter sp: atdA1, Gamma-glutamylanilide synthase (Q44249; experimental; PMID:23893114)

Literature: PMID:23893114
